Outline of the TLR signalling pathway
Transcriptional noise and cellular heterogeneity in mammalian macrophages. S Ramsey, et al. Philos Trans R Soc Lond B Biol Sci. 2006 Mar 29;361(1467):495-506. PMC1609340, Figure 1

Outline of the TLR signalling pathway. Shown are a subset of the ligands, TLRs, proximal adapters, signalling machinery and transcription factors. The phosphorylation (P) or ubiquitination (U) states of molecules are indicated, as are the known interactions (lines) between molecules or complexes. Arrows indicate interfaces between signalling and the activation of transcription. The colour-coding of the signalling molecules indicates the specificity (and overlap) in their use by the different TLRs. For example, TLR3 uses TRIF, and TLR9 uses MyD88, while TLR4 uses TRIF, TIRAP and MyD88.

Possible Homo sapiens genes, matched automatically to the figure's text: TLR3, TLR4, TLR2, TLR9, TIRAP, MYD88, IRF3, IRAK1, TBK1, TAB2, TANK, IRF7, TNF
